# RAR-related orphan receptor-α
Class: nuclear hormone receptor
Family: 1F. Retinoic acid-related orphans
Genes: human RORA; mouse Rora; rat Rora

Ligands:
1. Endogenous: cholesterol (agonist, selective; human; PMID 8858107, 12467577)
2. 7-hydroxycholesterol (agonist, selective; human; PMID 14622968)
3. CD2314 (agonist; pKd 5.4; human; PMID 19470764)
4. SR1001 (agonist, inverse agonist, selective; pKi 6.8; human; PMID 21499262)
5. T0901317 (agonist, inverse agonist; pKi 6.9; human; PMID 19887649)
6. cholesterol sulphate (agonist, selective; human; PMID 12467577, 14622968)